Pathway figure: Mutations in key pathways controlling cell growth
Paper: Comprehensive characterization of the mutational landscape in multiple myeloma cell lines reveals potential drivers and pathways associated with tumor progression and drug resistance. Veronika Vikova, et al. Theranostics. 2019;9(2):540-553. PMC6376179, F4
Text mining of the figure suggests these Homo sapiens genes: GATA3, JAK3, STAT6, RUNX1, EPAS1, STAT3, RUNX1T1, EGFR, TBX3, FGFR1, PTEN, FGFR3, AKT3, IKBKB, ERBB3, TSC1, IGF1R, CDKN1B, TSC2, RAF1, MAP3K1, BRAF, KRAS, MAP2K2, RAC1, NF1, CDKN2A, RB1, CCND2, CCND1, TP53, ATM

Caption: Mutations in key pathways controlling cell growth. (A) Representation of mutated genes in the JAK-STAT pathway, PI(3)K-AKT pathway, MAPK pathway and receptors. Mutated genes are shown in squares. Gene names in light grey color are non-mutated. (B) Representation of mutated genes involved in cell cycle.
